Category: Symport
Organism: Homo sapiens
Source: UniProt keyword, keyword

Members (118):
- CTNS, MFSD2A, MFSD4B, SLC10A1, SLC10A2, SLC10A3, SLC10A4, SLC10A5, SLC10A6, SLC10A7, SLC11A2, SLC12A1, SLC12A2, SLC12A3, SLC12A4, SLC12A5, SLC12A6, SLC12A7, SLC12A8, SLC13A1, SLC13A2, SLC13A3, SLC13A4, SLC13A5, SLC15A1, SLC15A2, SLC15A3, SLC15A4, SLC15A5, SLC16A1, SLC16A11, SLC16A13, SLC16A14, SLC16A3, SLC16A4, SLC16A5, SLC16A7, SLC16A8, SLC16A9, SLC17A1, SLC17A2, SLC17A3, SLC17A4, SLC17A5, SLC17A6, SLC17A7, SLC17A8, SLC1A1, SLC1A2, SLC1A3
- SLC1A4, SLC1A5, SLC1A6, SLC1A7, SLC20A1, SLC20A2, SLC22A4, SLC22A5, SLC23A1, SLC23A2, SLC24A1, SLC24A2, SLC24A3, SLC24A4, SLC24A5, SLC25A18, SLC25A22, SLC25A3, SLC28A1, SLC28A3, SLC34A1, SLC34A2, SLC34A3, SLC36A1, SLC36A4, SLC38A1, SLC38A2, SLC38A3, SLC38A4, SLC39A8, SLC45A1, SLC45A2, SLC45A3, SLC45A4, SLC46A1, SLC46A3, SLC4A10, SLC4A11, SLC4A4, SLC4A7, SLC5A1, SLC5A11, SLC5A12, SLC5A2, SLC5A3, SLC5A5, SLC5A6, SLC5A7, SLC5A8, SLC5A9
- SLC6A1, SLC6A11, SLC6A12, SLC6A13, SLC6A14, SLC6A15, SLC6A16, SLC6A17, SLC6A18, SLC6A19, SLC6A2, SLC6A20, SLC6A3, SLC6A5, SLC6A6, SLC6A7, SLC6A8, SLC6A9